Lipid IV(A) biosynthesis in Marinomonas sp. (strain MWYL1)

Class: Glycolipid biosynthesis

Sub-pathway: lipid IV(A) from (3R)-3-hydroxytetradecanoyl-[acyl-carrier-protein] and UDP-N-acetyl-alpha-D-glucosamine
Step 2 of 6: UDP-3-O-acyl-N-acetylglucosamine deacetylase, gene lpxC (Mmwyl1_2608), UniProt A6VYJ2, EC 3.5.1.108
  a UDP-3-O-[(3R)-3-hydroxyacyl]-N-acetyl-alpha-D-glucosamine + H2O = a UDP-3-O-[(3R)-3-hydroxyacyl]-alpha-D-glucosamine + acetate [RHEA:67816]
  Cofactors: Zn(2+)
  Function: Catalyzes the hydrolysis of UDP-3-O-myristoyl-N-acetylglucosamine to form UDP-3-O-myristoylglucosamine and acetate, the committed step in lipid A biosynthesis.
  Evidence for the pathway: by sequence model
